sialidase activity enabled by neu3.1 (D.rerio)
GO-CAM causal activity model. Organism: Danio rerio.
Gene products: neu3.1

Activities:
1. alpha-sialidase activity, enabled by neu3.1 [direct assay: PMID 32980954]